Reactions and enzymes of one metabolic pathway
1. acetyl-CoA + H2O + 2-oxoglutarate = (2R)-2-hydroxybutane-1,2,4-tricarboxylate + CoA
   enzyme: homocitrate synthase (EC 2.3.3.14) [Saccharomyces cerevisiae S288C LYS20, LYS21]
   note: natural substrates
   ids: KEGG R00271; MetaCyc HOMOCITRATE-SYNTHASE-RXN; SABIO-RK 532; BRENDA BR44122,BS321812
2. S-adenosyl-L-methionine + NifB protein with a K-cluster + sulfurated [sulfur carrier] + oxidized ferredoxin [iron-sulfur] cluster = NifB protein with an L-cluster + S-adenosyl-L-homocysteine + 5'-deoxyadenosine + L-methionine + unsulfurated [sulfur carrier] + H+ + reduced ferredoxin [iron-sulfur] cluster
   enzyme: no enzyme assigned
   note: natural substrates, generic, protein
   ids: MetaCyc RXN-17025
3. [4Fe-4S] iron-sulfur cluster + NifB protein = NifB protein with a K-cluster
   enzyme: no enzyme assigned
   note: natural substrates, protein
   ids: MetaCyc RXN-17027
4. (2R)-homocitrate + NifEN protein complex containing an L-cluster + NifQ protein with a [Mo-Fe-S] cluster + ATP = NifEN protein complex containing an M-cluster + apo NifQ protein + ADP + phosphate + H2O
   enzyme: no enzyme assigned
   note: natural substrates, generic, protein
   ids: MetaCyc RXN-17059
5. NifEN protein complex containing an M-cluster + NifDK protein complex = NifDK protein containing an M-cluster + NifEN protein complex
   enzyme: no enzyme assigned
   note: natural substrates, generic, protein
   ids: MetaCyc RXN-17060
6. NifB protein with an L-cluster + NifEN protein complex = NifEN protein complex containing an L-cluster + NifB protein
   enzyme: no enzyme assigned
   note: natural substrates, generic, protein
   ids: MetaCyc RXN-17026
Gene names in square brackets are Swiss-Prot proteins with that EC number.

Pathway: FeMo cofactor biosynthesis (MetaCyc pathway; reactions matched in BKMS-react)